Exchange and demand reactions in Escherichia coli
Subsystem of Escherichia_coli_MG1655_HMOs (BioModels MODEL2405300001), a genome-scale metabolic model of Escherichia coli. It holds 363 reactions.

Boundary reactions, cytosol, leaves the system: 2-Octaprenyl-6-hydroxyphenol; P-Cresol; Heme O C49H56FeN4O5; Lipoate (protein bound); Molybdate; Siroheme.

Boundary reactions, extracellular space, leaves the system: (R)-Propane-1,2-diol; (S)-Propane-1,2-diol; 1,4-alpha-D-glucan; 1,5-Diaminopentane; 2',3'-Cyclic AMP; 2',3'-Cyclic CMP; 2',3'-Cyclic GMP; 2',3'-Cyclic UMP; 2,3-diaminopropionate; 2,5-diketo-D-gluconate; Meso-2,6-Diaminoheptanedioate; 2-Aminoethylphosphonate; 2-Dehydro-3-deoxy-D-gluconate; N 2 methyl 3 5 dinitrophenyl 4 methyl 3 5 dinitroaniline; D-Glycerate 2-phosphate; 2-Phosphoglycolate; 3,4-Dihydroxyphenylacetaldehyde; N N bis 3 5 dinitrotolyl amine; 3 AMP; 3 CMP; Guanosine 3 phosphate; 3-hydroxycinnamic acid; 3-(3-hydroxy-phenyl)propionate; 3-Methylbutanoic acid; 3-Phospho-D-glycerate; 3 UMP; 4-Aminobutanoate; 4-aminobenzoyl-glutamate; 4-Amino-5-hydroxymethyl-2-methylpyrimidine; 4-Hydroxy-benzyl alcohol; 4-Hydroxybenzaldehyde; 4-Hydroxybenzoate; 4-Hydroxyphenylacetaldehyde; 4-Hydroxyphenylacetate; 4-Hydroxy-L-threonine; 5-Dehydro-D-gluconate; 5'-deoxyribose; 5-Methylthio-5-deoxy-D-ribulose 1-phosphate; 5-Methylthio-D-ribose; 6 Aminopenicillanic acid; L-alanine-D-glutamate-meso-2,6-diaminoheptanedioate-D-alanine; L-alanine-D-glutamate-meso-2,6-diaminoheptanedioate; L-alanine-D-glutamate; L-alanine-L-glutamate; 3 Hydroxy 4Z decenic acid; Acetate; Acetoacetate; Acetaldehyde; N-Acetyl-D-galactosamine 1-phosphate; N-Acetyl-D-galactosamine; N-Acetyl-D-glucosamine 1-phosphate; N-Acetyl-D-glucosamine; N-Acetyl-D-mannosamine; N-Acetylmuramate; N-Acetylneuraminate; Cis-Aconitate; O-Acetyl-L-serine; R Acetoin; Acetamide; Adenine; Adenosine; Agmatine; 2-Oxoglutarate; Beta-Alanine; D-Alanine; L-Alanine; D-Alanyl-D-alanine; D-Allose; Allantoin; AMP; N-Acetyl-D-glucosamine(anhydrous)N-Acetylmuramic acid; D Arabinose; L-Arabinose; Arbutin 6-phosphate; Arbutin; L-Arginine; L-Ascorbate; L-Asparagine; Arsenite; Arsenate; L-Aspartate; Biotin; Butyrate (n-C4:0); Butanesulfonate; Benzoate; Cellobiose; Cys Gly; Choline; Choline sulfate; N,N'-diacetylchitobiose; Trans-Cinnamate; Citrate; CMP; CO2; L-Carnitine; Cytosine; Crotonobetaine; Cu+; Hydrogen cyanide; Cyanate; D-Cysteine; Cytidine; Deoxyadenosine; DAMP; Decanoate (n-C10:0); DCMP; Deoxycytidine; Dodecanoate (n-C12:0); DGMP; Deoxyguanosine; Dihydroxyacetone; Diacetyl; DIMP C10H12N4O7P; Deoxyinosine; Dimethyl sulfide; Dimethyl sulfoxide; Dopamine; Deoxyribose; DTMP; DUMP; Deoxyuridine; 1-deoxy-D-xylulose; D-Xylonate; Enterochelin; Ethanolamine; Ethanesulfonate; Ethanol; D-Fructose 6-phosphate; Flavin adenine dinucleotide oxidized; Formaldehyde; Fe(III)dicitrate; 2-3-dihydroxybenzoylserine trimer-Fe-III; Ferric 2,3-dihydroxybenzoylserine; Ferrypyoverdine P putida KT2440 specific; Fe-enterobactin; Generic ferrioxamine-Fe-III; Ferroxamine minus Fe(3); FMN C17H19N4O9P; Formate; N-Formimidoyl-L-glutamate; Formamide; D-Fructose; Fructoselysine; D-Fructuronate; L-Fucose; Fumarate; D-Glucose 1-phosphate; Sn-Glycero-3-phosphocholine; Sn-Glycero-3-phosphoethanolamine; Glycerophosphoglycerol.

Boundary reactions, extracellular space, leaves the system: Sn-Glycero-3-phospho-1-inositol; Glycerophosphoserine; D-Glucose 6-phosphate; Alpha-D-Galactose 1-phosphate; Beta D-Galactose; D-Galactose; D Galactosamine C6H13NO5; D-Galactarate; D-Galactonate; L-Galactonate; Galactitol; D-Galacturonate; D-Glucosamine 6-phosphate; D-Glucosamine; GDP; D-Gluconate; D-Glucarate; D-Glucuronate 1-phosphate; D-Glucuronate; L-Glutamine; L-Glutamate; Glycine; D-Glyceraldehyde; Glycine betaine; Glycerol 2-phosphate; Glycerol 3-phosphate; (R)-Glycerate; Glycerol; Glycolate; GMP; Guanosine; Reduced glutathione; GTP; Guanine; Hydrogen; Hydrogen peroxide; Hydrogen sulfide; Bicarbonate; Hexadecanoate (n-C16:0); Hexadecenoate (n-C16:1); L-Histidine; L-Homoserine; Hydroquinone; Hexanoate (n-C6:0); Hypoxanthine; Isocitrate; L-Idonate; L-Isoleucine; IMP; Indole; Myo-Inositol; Inosine; Isethionic acid; Iron bound extracellular staphyloferrin B; D-Lactate; L-Lactate; L-Leucine; Lipoate; L-Lysine; L-Lyxose; M-Xylene; D-Malate; L-Malate; Maltose; Maltoheptaose; Maltohexaose; Maltopentaose; Maltotriose; Maltotetraose; D-Mannose 6-phosphate; D-Mannose; 2(alpha-D-Mannosyl)-D-glycerate; Melibiose; Methanol; D-Methionine; L-Methionine; 1-O-methyl-Beta-D-glucuronate; L methionine R oxide; L Methionine S oxide; L-methionine-R-sulfoxide; L-Methionine Sulfoxide; Myo-Inositol hexakisphosphate; S-Methyl-L-methionine; D-Mannitol; Molybdate; Methanesulfonate; (2R,4S)-2-methyl-2,3,3,4-tetrahydroxytetrahydrofuran; Nitrous oxide; Nicotinate; NMN; Nitrite; Nitrate; Nitric oxide; Superoxide anion; Oxaloacetate; Octadecanoate (n-C18:0); Octadecenoate (n-C18:1); Octanoate (n-C8:0); Ornithine; Orotate; Oxalate; P-methyltoluene; Phenylacetic acid; Phenylacetaldehyde; Phenylethyl alcohol; Phenethylamine; Penicillin G C16H18N2O4S; L-Phenylalanine; Protoheme; (R)-Pantothenate; Propionate (n-C3:0); Propanal; Phenylpropanoate; Phosphonate; L-Proline; L-Prolinylglycine; Psicoselysine; O-Phospho-L-serine; Pseudouridine; Putrescine; Pyridoxamine; Pyridoxal; Pyridoxine; Pyoverdine P putida specific; Pyruvate; Quinate; Alpha-D-Ribose 5-phosphate; Raffinose; D-Ribose; L-Rhamnose; N Ribosylnicotinamide; Sulfur; Salmochelin-S4; Salmochelin-S4-Fe-III; D-Sorbitol; Selenate; D-Serine; L-Serine; Shikimate; Selenite; Sulfite; Spermidine; Staphyloferrin B; Succinate; Sucrose; Sulfoacetate; D-Tagatose; D-tartrate; L-tartrate; Taurine.

Boundary reactions, extracellular space, leaves the system: Thiocyanate; Tetrathionate; Tagatose; L-Threonine; L-Threonine O-3-phosphate; Thymine; Thymidine; Trimethylamine; Trimethylamine N-oxide; 2 4 6 Trinitrotoluene; Toluene; Trehalose; L-Tryptophan; Thiosulfate; Tetradecanoate (n-C14:0); Tetradecenoate (n-C14:1); Trithionate; Tyramine; L-Tyrosine; Phosphotyrosine; UDP-N-acetyl-D-glucosamine; UDP-N-acetyl-D-galactosamine; UDPglucose; UDPgalactose; UDP-D-glucuronate; UMP; Uracil; Urate; Urea; Uridine; L-Valine; Vanillate; Xanthine; Xanthosine 5'-phosphate; Xanthosine; D-Xylose; L-Xylulose.

Boundary reactions, extracellular space, both ways: Calcium; Chloride; Co2+; Copper; L-Cysteine; Fe2+; Iron (Fe3+); H2O; H+; Potassium; Magnesium; Manganese; Ammonium; Phosphate; Sulfate; Thiamin; Zinc.

Boundary reactions, extracellular space, enters the system: D-Glucose; Lactose.

Boundary reactions, extracellular space, closed by default: O2.